sn-glycerol-3-phosphate:(acceptor) 2-oxidoreductase
KEGG reaction R00848

[Equation]
sn-Glycerol 3-phosphate + FAD <=> Glycerone phosphate + FADH2

[Compounds]
  FAD (C00016, C27H33N9O15P2)
  sn-Glycerol 3-phosphate (C00093, C3H9O6P)
  Glycerone phosphate (C00111, C3H7O6P)
  FADH2 (C01352, C27H35N9O15P2)

[Substrate-product pairs]
  sn-Glycerol 3-phosphate / Glycerone phosphate (RC00029)
  FAD / FADH2 (RC00126)

[Pathways]
  Glycerophospholipid metabolism (map00564)
  Metabolic pathways (map01100)
  Biosynthesis of secondary metabolites (map01110)

[Enzymes]
  1.1.99.6 D-lactate dehydrogenase (acceptor) (EC 1.1.5.3)

[Orthologs]
  glycerol-3-phosphate dehydrogenase (glpA, glpD, K00111): human GPD2; budding yeast GUT2; Arabidopsis SDP6; E. coli glpA, glpD
  glycerol-3-phosphate dehydrogenase subunit B (glpB, K00112): E. coli glpB
  glycerol-3-phosphate dehydrogenase subunit C (glpC, K00113): E. coli glpC

[Cross-references]
  RHEA: 31286
